DMBA to DNA adducts
KEGG network element N01375, Homo sapiens
Type: Env factor

## Definition
DMBA -- CYP1A1 >> EPHX1 >> CYP1A1 -> DMBADE == DNA

## Steps
(1) DMBA (7, 12-Dimethylbenz[a]anthracene) is converted or moved to DMBADE ((1aalpha, 2beta, 3alpha, 11calpha)-1a, 2, 3, 11c-Tetrahydro-6, 11-dimethylbenzo[6, 7]phenanthro[3, 4-b]oxirene-2, 3-diol) by CYP1A1, then EPHX1, then CYP1A1.
(2) DMBADE forms a complex with DNA.

## Perturbants
C19488 (DMBA)  7,12-Dimethylbenz[a]anthracene

## Metabolites
(1aalpha,2beta,3alpha,11calpha)-1a,2,3,11c-Tetrahydro-6,11-dimethylbenzo[6,7]phenanthro[3,4-b]oxirene-2,3-diol (C19559)
DNA (C00039)

## Genes
CYP1A1; cytochrome P450 family 1 subfamily A member 1 (GeneID 1543)
EPHX1; epoxide hydrolase 1 (GeneID 2052)

## Network maps
DNA adduct formation (cancer) (nt06250)

## Pathways
Chemical carcinogenesis - DNA adducts (hsa05204)

## Diseases
Breast cancer (H00031)

## References
Androutsopoulos VP et al. Cytochrome P450 CYP1A1: wider roles in cancer progression and prevention. BMC Cancer 9:187 (2009) doi:10.1186/1471-2407-9-187
Gonzalez FJ and Kimura S. Understanding the role of xenobiotic-metabolism in chemical carcinogenesis using gene knockout mice. Mutat Res 477:79-87 (2001) doi:10.1016/S0027-5107(01)00109-9
Melendez-Colon VJ et al. Cancer initiation by polycyclic aromatic hydrocarbons results from formation of stable DNA adducts rather than apurinic sites. Carcinogenesis 20:1885-91 (1999) doi:10.1093/carcin/20.10.1885
Arif JM et al. Tissue distribution of DNA adducts in rats treated by intramammillary injection with dibenzo[a,l]pyrene, 7,12-dimethylbenz[a]anthracene and benzo[a]pyrene. Mutat Res 378:31-9 (1997) PMID:9288883
Ledet MM et al. Differential signaling pathway activation in 7,12-dimethylbenz[a] anthracene (DMBA)-treated mammary stem/progenitor cells from species with varying mammary cancer incidence. Oncotarget 9:32761-32774 (2018) doi:10.18632/oncotarget.25988
